Organism: Homo sapiens

Regulation collected from pathway and interaction resources:
CDK4 (Cyclin-dependent kinase 4) acts on [this gene product] [HPRD, PhosphoPoint, SPIKE; PMID 16189514]
AR (Androgen receptor) regulates transcription of [this gene product] [HTRIdb; PMID 20610535]
Binding partners, no direction known: CBS [HPRD, SPIKE; PMID 16189514]; CHMP1A [HINT, HuRI, IntAct; PMID 33961781, 32296183]; CHMP1B [HINT, HuRI, IntAct, Wang; PMID 25637630, 33961781, 32296183]; CHMP5 [HINT, IntAct, Lit-BM-17; PMID 16730941, 23105106, 25637630, 33961781, 17261583, 21543490]; DPPA2 [HPRD, SPIKE; PMID 16189514]; KCTD13 [HPRD, SPIKE; PMID 16189514]; KLHL12 [HPRD, SPIKE; PMID 16189514, 16713569]; MAGEA11 [HPRD, SPIKE; PMID 16189514]; MBIP [HPRD, SPIKE; PMID 16189514]; NBR1 [HPRD, SPIKE; PMID 16189514, 16713569]; NECAB2 [HPRD, SPIKE; PMID 16189514, 16713569]; RABAC1 [HPRD, SPIKE; PMID 16189514, 17145710]; RPIA [HPRD, SPIKE; PMID 16189514, 17145710]; TEAD4 [HuRI, IntAct; PMID 32296183]; VPS4A [KEGG, Wang]; VPS4B [KEGG, Wang]; ZBTB16 [HPRD, HuRI, IntAct, SPIKE; PMID 16189514, 32296183]; ZNRD2 [HPRD, SPIKE; PMID 16189514]

Intercellular roles and location: intracellular

Target: VTA1
Identifier: Q9NP79
Protein name: Vacuolar protein sorting-associated protein VTA1 homolog